# Toluate + Oxygen + NADH + H+ <=> cis-1,2-Dihydroxy-4-methylcyclohexa-3,5-diene-1-carboxylate + NAD+
KEGG reaction R05290

Equation:
Toluate + Oxygen + NADH + H+ <=> cis-1,2-Dihydroxy-4-methylcyclohexa-3,5-diene-1-carboxylate + NAD+

Compounds:
- NAD+ (C00003, C21H28N7O14P2)
- NADH (C00004, C21H29N7O14P2)
- Oxygen (C00007, O2)
- H+ (C00080, H)
- Toluate (C01454, C8H8O2)
- cis-1,2-Dihydroxy-4-methylcyclohexa-3,5-diene-1-carboxylate (C06729, C8H10O4)

Substrate-product pairs:
- NAD+ / NADH (RC00001)
- Toluate / cis-1,2-Dihydroxy-4-methylcyclohexa-3,5-diene-1-carboxylate (RC00270)

Pathways:
- Xylene degradation (map00622)
- Metabolic pathways (map01100)
- Microbial metabolism in diverse environments (map01120)
- Degradation of aromatic compounds (map01220)

Modules:
- Benzoate degradation, benzoate => catechol / methylbenzoate => methylcatechol (M00551)

Enzymes:
- (EC 1.14.12.-)

Orthologs:
- benzoate/toluate 1,2-dioxygenase subunit alpha (benA-xylX, K05549)
- benzoate/toluate 1,2-dioxygenase subunit beta (benB-xylY, K05550)
- benzoate/toluate 1,2-dioxygenase reductase component (benC-xylZ, K05784)

Comment:
- NADPH (see R05291)
